Organism: Escherichia coli K-12 MG1655
Location: Cell inner membrane; Multi-pass membrane protein
General function: Involved in transporter activity
Specific function: Uptake of alpha-ketoglutarate across the boundary membrane with the concomitant import of a cation (symport system)

## Metabolites
alpha-Ketoglutarate; Hydrogen ion; Oxoglutaric acid

## Gene Ontology
Component: cell part; integral to membrane; intrinsic to membrane; membrane; membrane part
Function: transporter activity
Process: establishment of localization; transmembrane transport; transport

## References
PMID 1709493, PMID 9278503, PMID 15919996, PMID 16738553, PMID 2118499, PMID 2190187, PMID 2053984, PMID 8419306, PMID 9205837

Protein: Alpha-ketoglutarate permease (kgtP, b2587, UniProt P0AEX3)